AMP biosynthesis via de novo pathway in Staphylococcus aureus (strain MSSA476)

Class: Purine metabolism

Sub-pathway: AMP from IMP
Step 1 of 2: Adenylosuccinate synthetase, gene purA (SAS0017), UniProt Q6GD73, EC 6.3.4.4
  IMP + L-aspartate + GTP = N(6)-(1,2-dicarboxyethyl)-AMP + GDP + phosphate + 2 H(+) [RHEA:15753]
  Cofactors: Mg(2+)
  Location: Cytoplasm
  Function: Plays an important role in the de novo pathway of purine nucleotide biosynthesis. Catalyzes the first committed step in the biosynthesis of AMP from IMP.
  Evidence for the pathway: by sequence model
Step 2 of 2: Adenylosuccinate lyase, gene purB (SAS1831), UniProt Q6G825, EC 4.3.2.2
  N(6)-(1,2-dicarboxyethyl)-AMP => fumarate + AMP [RHEA:16853]
  (2S)-2-[5-amino-1-(5-phospho-beta-D-ribosyl)imidazole-4-carboxamido]succinate => 5-amino-1-(5-phospho-beta-D-ribosyl)imidazole-4-carboxamide + fumarate [RHEA:23920]
